Reaction: malonyl-CoA (MNXM1106093) + H2O (WATER) = H(+) (MNXM1) + CoA (MNXM727276) + malonate (MNXM730881)
Mass and charge balanced.

The same reaction in each source database:
- Rhea: malonyl-CoA + H2O = malonate + CoA + H(+)
- SABIO-RK: H2O + Malonyl-CoA = Coenzyme A + Malonate

Names: (S)-methylmalonyl-CoA hydrolase; acyl-CoA hydrolase
EC numbers: 3.1.2; 3.1.2.17 ((S)-methylmalonyl-CoA hydrolase); 3.1.2.20 (acyl-CoA hydrolase)
Source identifiers: Rhea 40219, SABIO-RK 11292
MetaNetX MNXR127531
